Possible Homo sapiens genes, matched automatically to the figure's text: MDM2, PPARA, LPCAT3, ATM, SCD, GCH1, POR, DHFR, SLC7A11, KLHL27, ATF4
Possible Mus musculus genes, matched automatically to the figure's text: Mdm2, Ppara, Lpcat3, Atm, Gch1, Por, Dhfr, H2, Slc7a11, Ipp, Atf4

Caption: The ferroptosis signaling pathway and ferroptosis regulators with known and potential relevance to radiotherapy. Ferroptosis is driven by the accumulation of PUFA-PL peroxides, whose generation is facilitated by iron metabolism, PUFA-PL synthesis and peroxidation. Ferroptosis is counteracted by ferroptosis defense systems including the SLC7A11-GSH-GPX4, NAD(P)H-FSP1-CoQ, and GCH1-BH4 axes. Several regulators in the ferroptosis pathway that are modulated by radiotherapy are also highlighted. These regulators either have been confirmed to play roles or potentially might have roles in radiotherapy-induced ferroptosis
Paper: Ferroptosis, radiotherapy, and combination therapeutic strategies. Guang Lei, et al. Protein Cell. 2021 Nov;12(11):836-857. PMC8563889, F1
Pathway figure: Ferroptosis, radiotherapy, and combination therapeutic strategies
